# UDP-2-acetamido-2,6-dideoxy-beta-L-lyxo-4-hexulose + NADPH + H+ <=> UDP-2-acetamido-2,6-dideoxy-beta-L-talose + NADP+
KEGG reaction R12552

Equation:
UDP-2-acetamido-2,6-dideoxy-beta-L-lyxo-4-hexulose + NADPH + H+ <=> UDP-2-acetamido-2,6-dideoxy-beta-L-talose + NADP+

Compounds:
  NADPH (C00005, C21H30N7O17P3)
  NADP+ (C00006, C21H29N7O17P3)
  H+ (C00080, H)
  UDP-2-acetamido-2,6-dideoxy-beta-L-talose (C20768, C17H27N3O16P2)
  UDP-2-acetamido-2,6-dideoxy-beta-L-lyxo-4-hexulose (C20769, C17H25N3O16P2)

Substrate-product pairs:
  UDP-2-acetamido-2,6-dideoxy-beta-L-talose / UDP-2-acetamido-2,6-dideoxy-beta-L-lyxo-4-hexulose (RC00182)

Pathways:
  Biosynthesis of various nucleotide sugars (map00541)
  Metabolic pathways (map01100)
  Biosynthesis of nucleotide sugars (map01250)

Modules:
  UDP-L-FucNAc biosynthesis, UDP-GlcNAc => UDP-L-FucNAc (M00923)

Enzymes:
  UDP-2-acetamido-2,6-beta-L-arabino-hexul-4-ose reductase (EC 1.1.1.367)

Orthologs:
  UDP-2-acetamido-2,6-beta-L-arabino-hexul-4-ose reductase (wbjC, K19068)

Comment:
  the second step of two-step reaction (see R10665, R12553+R12552)
